Organism: Homo sapiens
Assembly: Hetero-51 mer

Components:
precursor messenger RNA (CHEBI:139356), 1 copy
CASC3 (Protein CASC3, UniProt O15234), 1 copy
PLRG1 (Pleiotropic regulator 1, UniProt O43660), 1 copy
AQR (RNA helicase aquarius, UniProt O60306), 1 copy
CDC40 (Pre-mRNA-processing factor 17, UniProt O60508), 1 copy
SNRNP200 (U5 small nuclear ribonucleoprotein 200 kDa helicase, UniProt O75643), 1 copy
BCAS2 (Pre-mRNA-splicing factor SPF27, UniProt O75934), 1 copy
SLU7 (Pre-mRNA-splicing factor SLU7, UniProt O95391), 1 copy
SYF2 (Pre-mRNA-splicing factor SYF2, UniProt O95926), 1 copy
SNRPB2 (U2 small nuclear ribonucleoprotein B'', UniProt P08579), 1 copy
SNRPA1 (U2 small nuclear ribonucleoprotein A', UniProt P09661), 1 copy
SNRPB (Small nuclear ribonucleoprotein-associated proteins B and B', UniProt P14678), 2 copies
EIF4A3 (Eukaryotic initiation factor 4A-III, UniProt P38919), 1 copy
BUD31 (Protein BUD31 homolog, UniProt P41223), 1 copy
MAGOH (Protein mago nashi homolog, UniProt P61326), 1 copy
SNRPE (Small nuclear ribonucleoprotein E, UniProt P62304), 2 copies
SNRPF (Small nuclear ribonucleoprotein F, UniProt P62306), 2 copies
SNRPG (Small nuclear ribonucleoprotein G, UniProt P62308), 2 copies
SNRPD1 (Small nuclear ribonucleoprotein Sm D1, UniProt P62314), 2 copies
SNRPD2 (Small nuclear ribonucleoprotein Sm D2, UniProt P62316), 2 copies
SNRPD3 (Small nuclear ribonucleoprotein Sm D3, UniProt P62318), 2 copies
SNW1 (SNW domain-containing protein 1, UniProt Q13573), 1 copy
DHX8 (ATP-dependent RNA helicase DHX8, UniProt Q14562), 1 copy
EFTUD2 (116 kDa U5 small nuclear ribonucleoprotein component, UniProt Q15029), 1 copy
PRPF8 (Pre-mRNA-processing-splicing factor 8, UniProt Q6P2Q9), 1 copy
SNRNP40 (U5 small nuclear ribonucleoprotein 40 kDa protein, UniProt Q96DI7), 1 copy
CDC5L (Cell division cycle 5-like protein, UniProt Q99459), 1 copy
CRNKL1 (Crooked neck-like protein 1, UniProt Q9BZJ0), 1 copy
PRKRIP1 (PRKR-interacting protein 1, UniProt Q9H875), 1 copy
CWC22 (Pre-mRNA-splicing factor CWC22 homolog, UniProt Q9HCG8), 1 copy
XAB2 (Pre-mRNA-splicing factor SYF1, UniProt Q9HCS7), 1 copy
RBM22 (Pre-mRNA-splicing factor RBM22, UniProt Q9NW64), 1 copy
CWC15 (Spliceosome-associated protein CWC15 homolog, UniProt Q9P013), 1 copy
PRPF19 (Pre-mRNA-processing factor 19, UniProt Q9UMS4), 4 copies
PPIE (Peptidyl-prolyl cis-trans isomerase E, UniProt Q9UNP9), 1 copy
SRRM2 (Serine/arginine repetitive matrix protein 2, UniProt Q9UQ35), 1 copy
PPIL1 (Peptidyl-prolyl cis-trans isomerase-like 1, UniProt Q9Y3C6), 1 copy
RBM8A (RNA-binding protein 8A, UniProt Q9Y5S9), 1 copy
RNA URS00006767A8_9606, 1 copy
RNA URS00006A1489_9606, 1 copy
RNA URS000075BAAE_9606, 1 copy

EC: 3.6.4.13, 5.2.1.8, 2.3.2.27
Rhea reactions: RHEA:13065, RHEA:16237
PDB structures: 6ICZ
hu.MAP: huMAP3_04033.1
Evidence: physical interaction evidence used in manual assertion (ECO:0000353); emdb:EMD-9645
References: PMID 39068178, PMID 30315277, PMID 31476650, PMID 38658629, PMID 35705093, PMID 30728453

Complex: Major Post-catalytic P Spliceosome complex
Complex Portal accession: CPX-26479
Also called: P spliceosome complex

Post-catalytic spliceosomal complex. The spliceosome executes pre-mRNA splicing through a highly dynamic series of compositional and conformational transitions encompassing assembly, activation, catalysis and disassembly of a highly dynamic structure, involving the binding and release of the small nuclear RNAs (snRNA) and protein factors which remove intronic sequence from pre-mRNA. Spliceosome stages are characterized as E, A, B and remodelling of the pre-catalytic spliceosome B complex into the activated spliceosome B-act and subsequently, the catalytically activated spliceosome C* complex to carry out two RNA-catalysed transesterification reactions that lead to intron removal and splicing together of the flanking 5' and 3'-exons. The B-act to C transitions involve extensive re-shuffling of spliceosome components; the B-act to C transition, propelled by the ATPase helicases is less dramatic compared to the B to B-act transition but involves a flux of considerably more proteins than the C to C* and P (post-catalytic spliceosome, this complex) to ILS (intron lariat spliceosome) transitions, which is driven by the ATPase/helicases DHX38 (Q92620) and DHX8, respectively.

Properties: Exon ligation occurs spontaneously in the C* complex (CPX-26472), ensuing in the P complex (this complex). Therefore, the overall structure of the P spliceosome closely resembles that of the human C* complex, except that the covalent linkage between the 3' splice site and 3'-exon in the C* complex is replaced by the 5'-exon and 3'-exon. The ligated exon within the P complex remains anchored to the U5 small nuclear RNA allowing the 3'-splice site to be recognized by the junction between the 5'-splice site and the branch point sequence. DHX8, along with the ligated exon and eight other proteins, are dissociated in the P-to-ILS transition.

Gene Ontology: mRNA splicing, via spliceosome (GO:0000398); post-spliceosomal complex (GO:0071020); spliceosomal complex (GO:0005681)